A biosynthetic gene cluster
Organism: Fischerella muscicola UTEX 1829 (NCBI taxon 83542)
Biosynthetic class: other ('Alkaloid')
Locus: KY026487.1
Annotation: completeness unknown, quality questionable.

Genes, in cluster order
- fimA1 (APZ79543.1): FimA1
- fimA2 (APZ79544.1): FimA2. predicted role: transport
- fimA3 (APZ79545.1): FimA3
- fimB1 (APZ79546.1): FimB1
- fimB2 (APZ79547.1): FimB2
- fimC1 (APZ79548.1): FimC1
- fimC2 (APZ79549.1): FimC2
- fimC3 (APZ79550.1): FimC3
- fimC4 (APZ79551.1): FimC4
- fimJ (APZ79552.1): FimJ
- fimB3 (APZ79553.1): FimB3
- fimC5 (APZ79554.1): FimC5
- fimE1 (APZ79555.1): FimE1
- fimE2 (APZ79556.1): FimE2. predicted role: biosynthetic, additional
- fimF1 (APZ79557.1): FimF1. predicted role: regulatory
- fimF2 (APZ79558.1): FimF2
- fimG1 (APZ79559.1): FimG1
- fimE3 (APZ79560.1): FimE3
- fimH1 (APZ79561.1): FimH1. predicted role: biosynthetic, additional; domains DIT1_PvcA
- fimH2 (APZ79562.1): FimH2. predicted role: biosynthetic, additional; domains DIT1_PvcA
- fimH3 (APZ79563.1): FimH3. predicted role: biosynthetic, additional; domain order TauD
- fimD (APZ79564.1): FimD. predicted role: biosynthetic; domains orf2_PTase
- fimE4 (APZ79565.1): FimE4. predicted role: biosynthetic, additional; domains DXP_synthase_N, TPP_enzyme_C
- fimE5 (APZ79566.1): FimE5
- fimI1 (APZ79567.1): FimI1
- fimI2 (APZ79568.1): FimI2. predicted role: biosynthetic, additional
- fimI3 (APZ79569.1): FimI3
- fimI4 (APZ79570.1): FimI4
- fimI5 (APZ79571.1): FimI5. predicted role: biosynthetic, additional; domains PALP
- fimI6 (APZ79572.1): FimI6
- fimG2 (APZ79573.1): FimG2. predicted role: biosynthetic, additional

References: PMID 28288107, doi:10.1016/j.bmc.2012.06.030

This cluster makes fischerindole L (MIBiG BGC0001594).

Compounds
- fischerindole L: C21H23ClN2, 338.1550 Da; SMILES [C]=NC1C2c3c([nH]c4ccccc34)C(C)(C)C2CC(Cl)C1(C)C=C; bioactivity: antifungal at 1.2 micromolar, cytotoxic at 15.1 micromolar, anti-Gram-positive at 6.4 micromolar; database ids npatlas:NPA018655